MNXR136485: rbs_338

Reaction: HPr-Ser46-phosphate (MNXM11833) + ADP (MNXM40333) = HPr (MNXM3033) + ATP (MNXM3)
Not balanced or not checked.
Compounds:
- HPr-Ser46-phosphate (MNXM11833; seedM:cpd16180)
- ADP (MNXM40333; chebi:456216), C10H12N5O10P2, charge -3, SMILES NC1=NC=NC2=C1N=CN2[C@@H]1O[C@H](COP(=O)([O-])OP(=O)([O-])[O-])[C@@H](O)[C@H]1O
- HPr (MNXM3033; seedM:cpd16155)
- ATP (MNXM3; chebi:30616), C10H12N5O13P3, charge -4, SMILES NC1=NC=NC2=C1N=CN2[C@@H]1O[C@H](COP(=O)([O-])OP(=O)([O-])OP(=O)([O-])[O-])[C@@H](O)[C@H]1O

The same reaction in each source database:
- ModelSEED rxn11108 (rbs_338): ATP + HPr = ADP + HPr-Ser46-phosphate
